Reaction: NADP+ + Coenzyme A + 3-Oxopropanoate <-> H+ + NADPH + CO2 + Acetyl-CoA (SABIO-RK)